Relations of Homo sapiens ARPC5L in Comparative Toxicogenomics Database, through Pathway Commons
Gene-to-gene relations here were derived automatically, often by joining two papers through a shared chemical. They need not mean that one gene acts on the other.

ARPC5L has its expression controlled by INS [PMID 28628672]; PIK3CA [PMID 20453058].
ARPC5L has its state changed by AQP7 [PMID 11972053, 32406909]; AQP9 [PMID 11972053, 19341753, 32406909]; AS3MT [PMID 28537708, 32406909]; CTSL [PMID 23968587, 32406909]; GSTO1 [PMID 16930657, 32406909]; PNP [PMID 12928150, 19248796, 32406909]; SLCO1B1 [PMID 16479312, 32406909].
ARPC5L is affected by (-)-epigallocatechin 3-gallate [PMID 22079256]; 2,4,6-tribromophenol [PMID 31675489]; 2-palmitoylglycerol [PMID 37199045]; 3,3',5,5'-tetrabromobisphenol A [PMID 31675489]; 3-isobutyl-1-methyl-7H-xanthine [PMID 28628672]; 4,4'-sulfonyldiphenol [PMID 31945527]; Arsenic [PMID 25304211]; FR900359 [PMID 37730182]; Zinc deficiency [PMID 18593933]; acrolein [PMID 32699268]; acrylamide [PMID 32763439]; all-trans-retinoic acid [PMID 33167477]; alpha-pinene [PMID 32699268]; aristolochic acid A [PMID 33212167]; arsenite(3-) [PMID 32406909]; benzo[a]pyrene diol epoxide I [PMID 20382639]; bisphenol A [PMID 28628672, 31675489]; bisphenol F [PMID 28628672, 34186270]; butanal [PMID 26079696]; copper(II) sulfate [PMID 19549813]; decabromodiphenyl ether [PMID 31675489]; dexamethasone [PMID 28628672]; diazinon [PMID 22964155]; dicrotophos [PMID 28302478]; diethylstilbestrol [PMID 36621641].
ARPC5L is affected by indometacin [PMID 28628672]; ivermectin [PMID 32959892]; nickel atom [PMID 25583101]; ozone [PMID 32699268]; potassium chromate [PMID 22079256]; valproic acid [PMID 23179753]; volatile organic compound [PMID 32699268].
ARPC5L is in a complex with G3BP1.